Compound: Cypripedin
KEGG compound C10323

Properties:
Formula: C16H12O5
Exact mass: 284.0685
Mol weight: 284.26

Cross-references:
CAS: 8031-72-9
PubChem: 12509
ChEBI: 4044
KNApSAcK: C00002812
NIKKAJI: J156.539G
